Organism: Shewanella woodyi (strain ATCC 51908 / MS32)

Sub-pathway: 3-deoxy-D-manno-octulosonate from D-ribulose 5-phosphate
Step 2 of 3: 2-dehydro-3-deoxyphosphooctonate aldolase, gene kdsA (Swoo_3674), UniProt B1KDA1, EC 2.5.1.55
  D-arabinose 5-phosphate + phosphoenolpyruvate + H2O = 3-deoxy-alpha-D-manno-2-octulosonate-8-phosphate + phosphate [RHEA:14053]
  Location: Cytoplasm
  Evidence for the pathway: by sequence model

Pathway: 3-deoxy-D-manno-octulosonate biosynthesis (carbohydrate biosynthesis) in Shewanella woodyi (strain ATCC 51908 / MS32).
